Curated chemical-gene interactions, Comparative Toxicogenomics Database
Organism: Mus musculus

Effects on cell and tissue processes:
- the compound results in increased negative regulation of melanin biosynthetic process, in Skin, Cell Line, Tumor (PMID 23270663)

Compound: lirinidine (MeSH C054613)
